A KEGG ortholog group

Pathways
Neuroactive ligand-receptor interaction (map04080)

Functional classification
KEGG Orthology (KO) > Brite Hierarchies > Protein families: signaling and cellular processes > G protein-coupled receptors
G protein-coupled receptors > Rhodopsin family > Peptide > Neuromedin U

Name of this ortholog: neuromedin U receptor 2
KEGG ortholog K05053
Symbol: NMUR2

Genes in model organisms
Homo sapiens (human): NMUR2
Mus musculus (house mouse): Nmur2
Rattus norvegicus (rat): Nmur2

Cross-references
GO: 0001607

References
Raddatz R et al. Identification and characterization of two neuromedin U receptors differentially expressed in peripheral tissues and the central nervous system. J Biol Chem 275:32452-9 (2000) doi:10.1074/jbc.M004613200
